# TTBK2 (tau tubulin kinase 2)

Organism: Homo sapiens
Source: PhosphoSitePlus kinase-substrate dataset
Notation: residue and position, then seven residues on each side, with modifiable residues in lower case

Substrates (3):
- CEP83 (centrosomal protein 83): S698 KQLEELGsSGE____ (in vivo and in vitro)
- KIF2A (kinesin family member 2A): S135 SSAQQNGsVsDIsPV (in vivo and in vitro)
- SV2A (synaptic vesicle glycoprotein 2A): S47 EysRRsYsRFEEEDD (in vitro); T84 GGAssDAtEGHDEDD (in vitro); S45 QDEysRRsYsRFEEE (in vitro); S80 DEEEGGAssDAtEGH (in vitro); S81 EEEGGAssDAtEGHD (in vitro); S42 DRVQDEysRRsYsRF (in vitro)
